Organism: Parafrankia sp. (strain EAN1pec)

Sub-pathway: L-leucine from 3-methyl-2-oxobutanoate
Step 1 of 4: 2-isopropylmalate synthase, gene leuA (Franean1_1095), UniProt A8L551, EC 2.3.3.13
  3-methyl-2-oxobutanoate + acetyl-CoA + H2O = (2S)-2-isopropylmalate + CoA + H(+) [RHEA:21524]
  Cofactors: Mg(2+)
  Location: Cytoplasm
  Function: Catalyzes the condensation of the acetyl group of acetyl-CoA with 3-methyl-2-oxobutanoate (2-ketoisovalerate) to form 3-carboxy-3-hydroxy-4-methylpentanoate (2-isopropylmalate).
  Evidence for the pathway: by sequence model
Step 2 of 4: 3-isopropylmalate dehydratase large subunit, gene leuC (Franean1_1113), UniProt A8L567, EC 4.2.1.33
  (2R,3S)-3-isopropylmalate = (2S)-2-isopropylmalate [RHEA:32287]
  Cofactors: [4Fe-4S] cluster
  Evidence for the pathway: by sequence model
Step 2 of 4: 3-isopropylmalate dehydratase small subunit, gene leuD (Franean1_1114), UniProt A8L568, EC 4.2.1.33
  (2R,3S)-3-isopropylmalate = (2S)-2-isopropylmalate [RHEA:32287]
  Evidence for the pathway: by sequence model
Step 3 of 4: 3-isopropylmalate dehydrogenase, gene leuB (Franean1_1098), UniProt A8L554, EC 1.1.1.85
  (2R,3S)-3-isopropylmalate + NAD(+) = 4-methyl-2-oxopentanoate + CO2 + NADH [RHEA:32271]
  Cofactors: Mg(2+), Mn(2+)
  Location: Cytoplasm
  Function: Catalyzes the oxidation of 3-carboxy-2-hydroxy-4-methylpentanoate (3-isopropylmalate) to 3-carboxy-4-methyl-2-oxopentanoate. The product decarboxylates to 4-methyl-2 oxopentanoate.
  Evidence for the pathway: by sequence model

Pathway: L-leucine biosynthesis (amino-acid biosynthesis) in Parafrankia sp. (strain EAN1pec).
